A biochemical reaction

[Equation]
Phenylpropanoate + NAD+ <=> trans-Cinnamate + NADH + H+

[Compounds]
NAD+ (C00003, C21H28N7O14P2)
NADH (C00004, C21H29N7O14P2)
H+ (C00080, H)
trans-Cinnamate (C00423, C9H8O2)
Phenylpropanoate (C05629, C9H10O2)

[Substrate-product pairs]
NAD+ / NADH (RC00001)
trans-Cinnamate / Phenylpropanoate (RC00669)

[Pathways]
Phenylalanine metabolism (map00360)
Metabolic pathways (map01100)
Microbial metabolism in diverse environments (map01120)

Name of this reaction: phenylpropanoate:NAD+ delta2-oxidoreductase
KEGG reaction R02252

[Enzymes]
2-enoate reductase (EC 1.3.1.31)

[Orthologs]
2-enoate reductase (enr, K10797)

[Cross-references]
RHEA: 50947
